RHEA:25940: quinoline 2-oxidoreductase

Enzyme classification: EC 1.3.99.17, quinoline 2-oxidoreductase
Equation: 8-chloroquinoline + A + H2O = 8-chloroquinolin-2(1H)-one + AH2
Participants:
- 8-chloroquinoline: CHEBI:48985; formula C9H6ClN, charge 0; SMILES Clc1cccc2cccnc12
- A [hydrogen acceptor]: CHEBI:13193; formula R, charge 0; SMILES *
- H2O [water]: CHEBI:15377; formula H2O, charge 0; SMILES O
- 8-chloroquinolin-2(1H)-one: CHEBI:48990; formula C9H6ClNO, charge 0; SMILES O=c1ccc2cccc(Cl)c2[nH]1
- AH2 [hydrogen donor]: CHEBI:17499; formula H2R, charge 0; SMILES [H]*[H]
Reaction SMILES (left to right): ClC1=CC=CC2=C1/N=C\C=C/2.*.[H]O[H]>>O=C1/C=C\C2=C(N1)C(Cl)=CC=C2.[H]*[H]
Status: approved, chemically balanced.

Literature: PMID:2090161
